Mitochondrial pathway: mt-tRNA synthetases
Species: Mus musculus
Database: MitoCarta3.0 (Rath et al. 2021, PMID:33174596)
Parent terms: is a Translation

Members (22):
- Aars2 (alanyl-tRNA synthetase 2, mitochondrial): (matrix)
- Cars2 (cysteinyl-tRNA synthetase 2, mitochondrial): (matrix)
- Dars2 (aspartyl-tRNA synthetase 2 (mitochondrial)): (matrix)
- Ears2 (glutamyl-tRNA synthetase 2, mitochondrial): (matrix)
- Fars2 (phenylalanine-tRNA synthetase 2, mitochondrial): (matrix)
- Gars1 (glycyl-tRNA synthetase 1): (matrix)
- Gatb (glutamyl-tRNA amidotransferase subunit B): (matrix)
- Gatc (glutamyl-tRNA amidotransferase subunit C): (matrix)
- Hars2 (histidyl-tRNA synthetase 2): (matrix)
- Iars2 (isoleucine-tRNA synthetase 2, mitochondrial): (matrix)
- Kars1 (lysyl-tRNA synthetase 1): (matrix)
- Lars2 (leucyl-tRNA synthetase, mitochondrial): (matrix)
- Mars2 (methionine-tRNA synthetase 2 (mitochondrial)): (matrix)
- Nars2 (asparaginyl-tRNA synthetase 2 (mitochondrial)(putative)): (matrix)
- Pars2 (prolyl-tRNA synthetase (mitochondrial)(putative)): (matrix)
- Qrsl1 (glutaminyl-tRNA synthase (glutamine-hydrolyzing)-like 1): (matrix)
- Rars2 (arginyl-tRNA synthetase 2, mitochondrial): (matrix)
- Sars2 (seryl-aminoacyl-tRNA synthetase 2): (matrix)
- Tars2 (threonyl-tRNA synthetase 2, mitochondrial (putative)): (matrix)
- Vars2 (valyl-tRNA synthetase 2, mitochondrial): (matrix)
- Wars2 (tryptophanyl tRNA synthetase 2 (mitochondrial)): (matrix)
- Yars2 (tyrosyl-tRNA synthetase 2 (mitochondrial)): (matrix)
